Glycerol degradation via glycerol kinase pathway in Haemophilus influenzae (strain ATCC 51907 / DSM 11121 / KW20 / Rd)

Class: Polyol metabolism

Sub-pathway: sn-glycerol 3-phosphate from glycerol
Step 1 of 1: Glycerol kinase, gene glpK (HI_0691), UniProt P44400, EC 2.7.1.30
  glycerol + ATP = sn-glycerol 3-phosphate + ADP + H(+) [RHEA:21644]
  Regulation: Inhibited by fructose 1,6-bisphosphate (FBP).
  Evidence for the pathway: by sequence model

Sub-pathway: glycerone phosphate from sn-glycerol 3-phosphate (anaerobic route)
Step 1 of 1: Anaerobic glycerol-3-phosphate dehydrogenase subunit A, gene glpA (HI_0685), UniProt P43799, EC 1.1.5.3
  a quinone + sn-glycerol 3-phosphate = dihydroxyacetone phosphate + a quinol [RHEA:18977]
  Cofactors: FAD, FMN
  Location: Cell inner membrane; Peripheral membrane protein
Step 1 of 1: Anaerobic glycerol-3-phosphate dehydrogenase subunit B, gene glpB (HI_0684), UniProt P43800, EC 1.1.5.3
  a quinone + sn-glycerol 3-phosphate = dihydroxyacetone phosphate + a quinol [RHEA:18977]
  Cofactors: FMN
Step 1 of 1: Anaerobic glycerol-3-phosphate dehydrogenase subunit C, gene glpC (HI_0683), UniProt P43801
  Location: Cell inner membrane; Peripheral membrane protein
  Function: Electron transfer protein; may also function as the membrane anchor for the GlpAB dimer.
